Text mining of the figure suggests these Homo sapiens genes: BAX, PPARG, PPARA, PPARD, WNT1, WNT2, WNT2B, WNT3, WNT3A, WNT4, WNT6, WNT7A, WNT7B, WNT8A, WNT8B, WNT9A, WNT9B, WNT10A, WNT10B, WNT11, WNT16, WNT5A, WNT5B, CTNNB1, AKT1, AKT2, AKT3

Caption: Potential effects of PPAR gamma agonists in gliomas: inhibition of the JAK/STAT pathway, then reduced tumor growth; inhibition of the WNT/β-catenin pathway, then proliferation and angiogenesis; inhibition of Akt signaling, then reduced invasiveness; activation of N-cadherin, then cell differentiation; activation of BAX, then apoptosis. Activation of PPAR-γ agonists may play major negative roles in regulating the progression and proliferation of gliomas.
Paper: Opposite Interplay Between the Canonical WNT/β-Catenin Pathway and PPAR Gamma: A Potential Therapeutic Target in Gliomas. Alexandre Vallée, et al. Neurosci Bull. 2018 Jun;34(3):573-588. PMC5960455, F2
Pathway figure: Opposite Interplay Between the Canonical WNT/Beta-Catenin Pathway and PPAR Gamma: A Potential Therapeutic Target in Gliomas
